Slc14a1 (MGI:MGI:1351654)
Organism: Mus musculus
Type: Gene Ontology causal activity model

Annotated activities:
- Slc14a1 acts causally upstream of or within urea transport [PMID 11792714]
- Slc14a1 acts causally upstream of or within water transport (occurs in erythrocyte) [PMID 12133842]
- Slc14a1 acts causally upstream of or within water transport [PMID 11792714]
- Slc14a1 has urea transmembrane transporter activity [PMID 11792714]
- Slc14a1 has water transmembrane transporter activity [PMID 11792714]
Other statements:
- Slc14a1 (located in membrane) [PMID 11792714]
- Slc14a1 (located in plasma membrane (part of erythrocyte)) [PMID 12133842]